A drug

Properties:
* Formula: C7H8O2
* Exact mass: 124.0524
* Mol weight: 124.14

Efficacy:
* Pigmentation agent

The drug described above: Mequinol (USAN/INN)
KEGG drug D04926

Classification:
* Anatomical Therapeutic Chemical (ATC) classification > D DERMATOLOGICALS > D11 OTHER DERMATOLOGICAL PREPARATIONS > D11A OTHER DERMATOLOGICAL PREPARATIONS > D11AX Other dermatologicals > D11AX06 Mequinol

Comment:
* Component of Solage (TN)
* Treatment of hyperpigmentation
* ATC code: D11AX06

Cross-references:
* CAS: 150-76-5
* PubChem: 47206678
* PDB-CCD: 4KS[PDBj]
* LigandBox: D04926
* NIKKAJI: J2.031A
